# 3'-phosphoadenylyl-sulfate:indolylmethyl-desulfoglucosinolate sulfotransferase
KEGG reaction R08167

[Equation]
Indolylmethyl-desulfoglucosinolate + 3'-Phosphoadenylyl sulfate <=> Glucobrassicin + Adenosine 3',5'-bisphosphate

[Compounds]
- 3'-Phosphoadenylyl sulfate (C00053, C10H15N5O13P2S)
- Adenosine 3',5'-bisphosphate (C00054, C10H15N5O10P2)
- Glucobrassicin (C05837, C16H20N2O9S2)
- Indolylmethyl-desulfoglucosinolate (C16517, C16H20N2O6S)

[Substrate-product pairs]
- 3'-Phosphoadenylyl sulfate / Adenosine 3',5'-bisphosphate (RC00007)
- Glucobrassicin / Indolylmethyl-desulfoglucosinolate (RC00883)

[Pathways]
- Tryptophan metabolism (map00380)
- Glucosinolate biosynthesis (map00966)
- Metabolic pathways (map01100)
- Biosynthesis of secondary metabolites (map01110)
- 2-Oxocarboxylic acid metabolism (map01210)

[Modules]
- Glucosinolate biosynthesis, tryptophan => glucobrassicin (M00370)

[Enzymes]
- aromatic desulfoglucosinolate sulfotransferase (EC 2.8.2.24)

[Orthologs]
- aromatic desulfoglucosinolate sulfotransferase (ST5A, SOT16, K11821): Arabidopsis SOT16

[Cross-references]
- RHEA: 52739
